HER-2/EGFR signaling pathway in breast cancer
Mapping the function of MicroRNAs as a critical regulator of tumor-immune cell communication in breast cancer and potential treatment strategies. Aimi Syamima Abdul Manap, et al. Front Cell Dev Biol. 2024;12(NA). PMC11079208, F3

HER-2/EGFR signaling pathway in breast cancer. HER-2/EGFR signaling switches TGFβ function from inducing antiproliferation to promoting breast cancer development via the AKT-mediated phosphorylation of Smad3 at S208 in the linker (Huang F. et al., 2018)

Text mining of the figure suggests these Homo sapiens genes: EGFR, SMAD2, SMAD3, SMAD4
